Caption: The Kyoto Encyclopedia of Genes and Genomes pathway of differentially control capability genes. Red diamonds represent the DCCGs in AMI. (a) Bladder cancer. (b) Transcriptional misregulation in cancer. (c) TNF signaling pathway involved in MMP9, EDN1, and CXCL3. (d) Relaxin signaling pathway. (e) Fluid shear stress and atherosclerosis.
Paper: Identifying Genes Related to Acute Myocardial Infarction Based on Network Control Capability. Yanhui Wang, et al. Genes (Basel). 2022 Jul;13(7):1238. PMC9322919, F5a
Pathway figure: Identifying Genes Related to Acute Myocardial Infarction Based on Network Control Capability
